One subsystem of iHN637, a genome-scale metabolic model of Clostridium ljungdahlii DSM 13528: 10 reactions and 19 genes.

- Fumarate + H2O <-> L-Malate in the cytosol. Fumarase (EC 4.2.1.2), encoded by CLJU_RS19995 and CLJU_RS19990.
- L-Malate + NAD+ <-> H+ + NADH + Oxaloacetate in the cytosol. Malate dehydrogenase (EC 1.1.1.37, 1.1.1.299), encoded by CLJU_RS02910.
- Acetyl-CoA + H2O + Oxaloacetate -> Citrate + CoA + H+ in the cytosol. Citrate synthase (EC 2.3.3.16, 2.3.3.1, 2.3.3.3), encoded by CLJU_RS03250.
- Citrate <-> Cis-Aconitate + H2O in the cytosol. Aconitase (half-reaction A, Citrate hydro-lyase) (EC 4.2.1.3), encoded by CLJU_RS03255 or CLJU_RS15025.
- Cis-Aconitate + H2O <-> Isocitrate in the cytosol. Aconitase (half-reaction B, Isocitrate hydro-lyase) (EC 4.2.1.3), encoded by CLJU_RS15025 or CLJU_RS03255.
- Citrate <-> Isocitrate in the cytosol. Aconitate hydratase (EC 4.2.1.3), encoded by CLJU_RS03255 or CLJU_RS15025.
- Isocitrate + NAD+ <-> 2-Oxoglutarate + CO2 + NADH in the cytosol. Isocitrate dehydrogenase (NAD) (EC 1.1.1.286, 1.1.1.41), encoded by CLJU_RS03260.
- Citrate -> Acetate + Oxaloacetate in the cytosol. Citrate lyase (EC 4.1.3.6), encoded by (CLJU_RS12485 or CLJU_RS19985 or CLJU_RS15040) and (CLJU_RS15035 or CLJU_RS12480 or CLJU_RS19980) and (CLJU_RS12475 or CLJU_RS19975 or CLJU_RS15030).
- ATP + Bicarbonate + Pyruvate -> ADP + H+ + Oxaloacetate + Phosphate in the cytosol. Pyruvate carboxylase (EC 6.4.1.1), encoded by CLJU_RS18410.
- CoA + Ferredoxin (oxidized form 4:2) + Pyruvate <-> Acetyl-CoA + CO2 + Ferredoxin (reduced form 4:2) + H+ in the cytosol. Pyruvate synthase, encoded by CLJU_RS04605 or CLJU_RS14475.

Subsystem: TCA Cycle